TMEM130 (Homo sapiens): relations recorded in Comparative Toxicogenomics Database
This database curates links between chemicals and genes. Its gene-to-gene pairs are inferred by rule, often only because both genes are linked to the same chemical, so the cited papers may not show a direct effect.

TMEM130 has its expression controlled by TGFB1 [PMID 30165855].
TMEM130 has its state changed by ABCC1 [PMID 12018890, 23052202, 26598702]; AQP9 [PMID 15336539, 16968895, 19100828, 23563754, 25953102, 26598702]; CSF3 [PMID 22940758, 26598702]; SLC2A1 [PMID 17064664, 26598702].
TMEM130 is affected by 17beta-estradiol [PMID 30165855]; Arsenic Trioxide [PMID 26598702, 26705709]; N(alpha)-methyl-L-tryptophan [PMID 31054353]; Resveratrol [PMID 23557933]; atrazine [PMID 22378314]; benzo[a]pyrene [PMID 27901495]; cadmium atom [PMID 35301059]; entinostat [PMID 27188386]; lead(0) [PMID 28903495]; mono(2-ethylhexyl) phthalate [PMID 36695872]; pentanal [PMID 26079696]; propanal [PMID 26079696]; silicon dioxide [PMID 25895662]; trichostatin A [PMID 24935251]; valproic acid [PMID 19101580, 23179753, 25979313, 27188386, 28001369].